MNXR188181: GTPGDP translocase mitochondrial electroneutral

Reaction: PMF [side 1] + GDP [side 2] + GTP [side 1] = PMF [side 2] + GDP [side 1] + GTP [side 2]
Mass and charge balanced. Transport between compartments.

The same reaction in each source database:
- BiGG GTPt2m (GTPGDP translocase mitochondrial electroneutral): GDP C10H12N5O11P2 [cytosol] + GTP C10H12N5O14P3 [mitochondrion] + H+ [mitochondrion] = GTP C10H12N5O14P3 [cytosol] + H+ [cytosol] + GDP C10H12N5O11P2 [mitochondrion]
- ModelSEED rxn13307 (GTP/GDP translocase, mitochondrial (electroneutral); GTP/GDP translocase, (electroneutral); GTPt2m): GDP [outside] + GTP [inside] + H+ [inside] = GDP [inside] + GTP [outside] + H+ [outside]
